MNXR137900: (+)-cis-isopulegone:NADP+ oxidoreductase

Reaction: H(+) + NADPH + (+)-isopiperitenone = (2R,5R)-isopulegone + NADP(+)
Mass and charge balanced.
Compounds:
- H(+) (MNXM1; mnx:PROTON), H, charge 1, SMILES [H+]
- NADPH (MNXM738702; chebi:57783), C21H26N7O17P3, charge -4, SMILES NC(=O)C1=CN([C@@H]2O[C@H](COP(=O)([O-])OP(=O)([O-])OC[C@H]3O[C@@H](N4C=NC5=C4N=CN=C5N)[C@H](OP(=O)([O-])[O-])[C@@H]3O)[C@@H](O)[C@H]2O)C=CC1
- (+)-isopiperitenone (MNXM739952; chebi:6041), C10H14O, charge 0, SMILES C=C(C)[C@@H]1CCC(C)=CC1=O
- (2R,5R)-isopulegone (MNXM2880; chebi:37047), C10H16O, charge 0, SMILES C=C(C)[C@H]1CC[C@@H](C)CC1=O
- NADP(+) (MNXM5; chebi:58349), C21H25N7O17P3, charge -3, SMILES NC(=O)C1=CC=C[N+]([C@@H]2O[C@H](COP(=O)([O-])OP(=O)([O-])OC[C@H]3O[C@@H](N4C=NC5=C4N=CN=C5N)[C@H](OP(=O)([O-])[O-])[C@@H]3O)[C@@H](O)[C@H]2O)=C1
EC numbers: 1.3.1.82 ((-)-isopiperitenone reductase)

The same reaction in each source database:
- ModelSEED rxn14271 ((+)-cis-isopulegone:NADP+ oxidoreductase; (-)-isopiperitenone reductase; R06417): NADPH + H+ + Isopiperitenone = NADP + (+)-cis-Isopulegone
